L-glutamine catabolic process (glutaminolysis) (Dmel)
GO-CAM causal activity model. Organism: Drosophila melanogaster.

Activities:
1. glutaminase activity, enabled by Gls [sequence similarity: GO_REF:0000024]
   L-glutamine zwitterion => L-glutamate(1-) [GO_REF:0000024]
   occurs in: mitochondrion [GO_REF:0000024]
   part of: L-glutamine catabolic process [GO_REF:0000024]
2. L-glutamate dehydrogenase (NAD+) activity, enabled by Gdh [direct assay: PMID 38739777]
   L-glutamate(1-) => 2-oxoglutarate(2-) [PMID 38739777]
   occurs in: mitochondrion [PMID 4384995]
   part of: L-glutamate catabolic process [GO_REF:0000024]

Gene products: Gdh, Gls